Pathway figure: Molecular Characterization of Limited Ulcerative Colitis Reveals Novel Biology and Predictors of Disease Extension
Paper: Molecular Characterization of Limited Ulcerative Colitis Reveals Novel Biology and Predictors of Disease Extension. Carmen Argmann, et al. Gastroenterology. ;161(6):1953-1968.e15. PMC8640960, F3
Text mining of the figure suggests these Homo sapiens genes: IFNG, SOCS1, CD274, GZMB, PSMB9, IFITM2, SELP, IL6, STAT3, MT1G, MT1H, MT3, SLC6A19, SLC17A1, SLC17A8, SLC22A5, SLC39A2, SLC30A10, SLC5A7, MMP10, CSF3R, TNFAIP6, IL1B, KRAS, TNFSF9, COL6A3, VEGFC, CSF3, THY1, CXCL9, CXCL10, IL33, OSM, LOXL2, IL1A, TGFBI, MT1E, LUM, TNFRSF12A, MT1DP, TRPV6, SLC46A1, SLC26A3, SLC4A10, SLC6A15, SLC39A5, SLC22A16, SLC30A8, SLC22A4, SLC5A12, SLC1A7, CCL2, WNT5A, LRAT, UGT2A3, UGT1A1, UGT1A5, GSTA1, ADH1A, CYP3A4, HOXA6, ISG20, HSD3B1, HSD17B3, HOXC9, ISX, SERPINB8, KYNU, TAP1, HOXA4, HOXD9, HOXD12, HOXC6, SOCS3, ENPP3, IL23A, NKX2-2, DHDH, HS3ST6, MAOA, GLYATL3, CYP4B1, SULT1A1, UGT2B10, CYP27A1, SULT2A1, SULT1A2, EVX2, PITX2, HOXD11, HOXD10

Caption: Pathways associated with demarcation genes. (A) Schematic summarizing the 2 main molecular demarcation expression patterns identified and the distinction as high-to-normal or low-to-normal. (B) Hallmark pathway enrichment analysis of the ResG or AdvG, with a high-to-normal change in expression. (C) Pathway enrichment analysis according to Kegg, Reactome, Bioplanet, and PFAM of the ResG or AdvG, with a low-to-normal change in expression. Nodes depict enriched terms and the coloring represents pathways in common (gray) or specific for AdvG (red) or ResG (blue). ResGs were queried as a single gene set (resolved @D1 or @D2). The edges connect genes to pathways with a subset labeled with gene names. Pathways shown are Benjamini-Hochberg adjusted P value <.05.
